CYC8 (SGD:S000000316)
Organism: Saccharomyces cerevisiae S288C
Type: Gene Ontology causal activity model

Annotated activities:
- CYC8 has histone deacetylase binding; input RPD3 [direct assay: PMID 14525981]
- CYC8 has histone deacetylase binding; input HOS2 [direct assay: PMID 14525981]
- CYC8 acts in positive regulation of transcription by RNA polymerase II [mutant phenotype: PMID 26546823]
- CYC8 acts in negative regulation of transcription by RNA polymerase II (part of mitotic cell cycle) [mutant phenotype: PMID 9560430]
- CYC8 acts in chromatin remodeling [mutant phenotype: PMID 14739928]
- CYC8 acts in negative regulation of transcription by RNA polymerase II (part of negative regulation of dipeptide transport) [mutant phenotype: PMID 18708352]
- CYC8 acts in regulation of transcription by RNA polymerase II (part of regulation of fatty acid biosynthetic process) [mutant phenotype: PMID 9280286]
- CYC8 acts in negative regulation of transcription by RNA polymerase II (input ENA1) [mutant phenotype: PMID 9858577]
- CYC8 has transcription coactivator activity [genetic interaction: PMID 9867831]
- CYC8 has transcription coactivator activity; input RTG3 [physical interaction: PMID 9867831]
- CYC8 has transcription corepressor activity; input RFX1 [physical interaction: PMID 9741624]
- CYC8 has transcription corepressor activity [direct assay: PMID 9741624]
Other statements:
- CYC8 (located in nucleus) [direct assay: PMID 1739976]
- CYC8 (part of transcription repressor complex) [physical interaction: PMID 9111019]